Automatic matches of the figure's words to Homo sapiens gene names (unchecked): SMO, SHH, PTEN, PTCH1, MTOR, GSK3B, SUFU, MYCN
Automatic matches of the figure's words to Mus musculus gene names (unchecked): Smo, Shh, Pten, Ptch1, Mtor, Gsk3b, Sufu, Mycn

Caption: Genes that were found in the genomic analyses of SHH-MBs to harbor activating mutations (green stars), inactivating mutations (red stars), or were found to be amplified (MYCN and GLI) are indicated. All these mutations lead to activation of GLI proteins and their downstream pathways. Options for targeted treatment are indicated. Patients harboring mutations in either PTCH1 or SMO should be responsive to SMO inhibitors, whereas patients harboring mutations more downstream in the SHH pathway (SUFU, MYCN, and GLI) or in the PI3K/AKT/mTOR and/or PKA-pathways may be treated using arsenic trioxide (ATO) or other more specific GLI-inhibitors or PI3K/AKT/mTOR inhibitors.
Paper: Genome Sequencing of SHH Medulloblastoma Predicts Genotype-Related Response to Smoothened Inhibition. Marcel Kool, et al. Cancer Cell. ;25(3):393-405. PMC4493053, F7
Pathway figure: Genome Sequencing of SHH Medulloblastoma Predicts Genotype-Related Response to Smoothened Inhibition
